Organism: Rhizobium johnstonii (strain DSM 114642 / LMG 32736 / 3841) (Rhizobium leguminosarum bv. viciae)

Member: Lipopolysaccharide core galacturonosyltransferase RgtA, gene rgtA (RL1469), UniProt Q1MJ96, EC 2.4.1.-
  Location: Cell inner membrane; Multi-pass membrane protein
  Function: Involved in the modification of the lipopolysaccharide (LPS) inner core. Catalyzes the transfer of a galacturonic acid (GalA) residue to the 4-position of the outer Kdo (3-deoxy-D-manno-octulosonic acid) residue of the LPS inner core, using dodecaprenyl phosphate-GalA as the donor substrate. GalA addition by RgtA is required for RgtB activity.
  Evidence for the pathway: experimental (PMID:22110131, PMID:16497674)
Member: Lipopolysaccharide core galacturonosyltransferase RgtB, gene rgtB (RL1468), UniProt Q1MJ97, EC 2.4.1.-
  Location: Cell inner membrane; Multi-pass membrane protein
  Function: Involved in the modification of the lipopolysaccharide (LPS) inner core. Catalyzes the transfer of a galacturonic acid (GalA) residue to the 5-position of the outer Kdo (3-deoxy-D-manno-octulosonic acid) residue of the LPS inner core, using dodecaprenyl phosphate-GalA as the donor substrate. Acts after the other GalA transferase RgtA.
  Evidence for the pathway: experimental (PMID:22110131, PMID:16497674)
Member: Lipopolysaccharide core galacturonosyltransferase RgtC, gene rgtC (RL1471), UniProt Q1MJ94, EC 2.4.1.-
  Location: Cell inner membrane; Multi-pass membrane protein
  Function: Involved in the modification of the lipopolysaccharide (LPS) inner core. Catalyzes the transfer of a galacturonic acid (GalA) residue to the 4-position of mannose residue of the LPS inner core, using dodecaprenyl phosphate-GalA as the donor substrate. Seems to act after the other GalA transferases RgtA and RgtB.
  Evidence for the pathway: experimental (PMID:22110131, PMID:16497674)

Pathway: LPS core biosynthesis (bacterial outer membrane biogenesis) in Rhizobium johnstonii (strain DSM 114642 / LMG 32736 / 3841) (Rhizobium leguminosarum bv. viciae).
